Organism: Homo sapiens
Source: HPMR, functional category of intercellular communication
Parent category: receptor

Members (6):
- TAAR2, TAAR3P, TAAR5, TAAR6, TAAR8, TAAR9

Category: trace amine tyramine beta phenylethylamine tryptamine and octopamine 7tm a